Data on one enzyme class from the literature (BRENDA) (part 1 of 3)
Reaction: a long-chain aldehyde + O2 + 2 NADPH + 2 H+ = an alkane + formate + H2O + 2 NADP+

Cheesbrough, T.M.; Kolattukudy, P.E. Alkane biosynthesis by decarbonylation of aldehydes catalyzed by a particulate preparation from Pisum sativum (1984), Proc. Natl. Acad. Sci. USA, 81, 6613-6617.
Organisms: Pisum sativum
Natural substrates and products: alkane biosynthesis
Substrates and products: octadecanal -> heptadecane + CO
Cofactors: no cofactor requirement
Metals and ions: probably a metalloenzyme
Inhibitors (-): 1,10-phenanthroline (0.1 mM; strong); EDTA (1 mM; strong); metal ion chelators (strong); not inhibited by 1 mM imidazole
KM: 0.035 mM for octadecanal (pH 7, 30°C)
Localisation: cell wall (cuticle region)
Source tissue: leaf (apical meristem and its enclosing unopened leaflets from 28-36 days old plants); meristem (apical meristem and its enclosing unopened leaflets from 28-36 days old plants)
pH optimum: 7 (very sharp)
pH range: 6-8 (little activity below pH 6 and above pH 8)
Temperature optimum: 30 °C (assay at)
Thermal stability: 100 °C (sensitive to boiling)
Stability: complete inactivation by freezing; sensitive to trypsin treatment

Cheesbrough, T.M.; Kolattukudy, P.E. Microsomal preparation from an animal tissue catalyzes release of carbon monoxide from a fatty aldehyde to generate an alkane (1988), J. Biol. Chem., 263, 2738-2743.
Organisms: Podiceps nigricollis
Natural substrates and products: final step in alkane biosynthesis
Substrates and products: octadecanal <=> heptadecane + CO
Cofactors: no cofactor requirement
Metals and ions: probably a metalloenzyme
Activators (+): 2-mercaptoethanol (0.005 mM, 2.8fold stimulation); ascorbate (small stimulating effect)
Inhibitors (-): 1,10-phenanthroline (strong); 8-hydroxyquinoline (strong); ATP (6 mM); coenzyme A (0.2 mM); EDTA (strong); metal ion chelators (strong); not inhibited by KCN; NADH (0.2 mM); O2
KM: 0.18 mM for octadecanal (pH 7, 37°C)
Localisation: membrane (membrane-associated); microsome (membrane-associated)
Source tissue: uropygial gland
pH optimum: 7 (very sharp)
pH range: 6-8 (little activity below pH 6 and above pH 8)
Temperature optimum: 37 °C
Thermal stability: 100 °C (boiling destroys enzyme activity)
Oxidation stability: inhibited in the presence of O2

Dennis, M.W.; Kolattukubdy, P.E. Alkane biosynthesis by decarbonylation of aldehyde catalyzed by a microsomal preparation from Botryococcus braunii (1991), Arch. Biochem. Biophys., 287, 268-275.
Organisms: Botryococcus braunii, Botryococcus braunii Austin
Natural substrates and products: final step in alkane biosynthesis [Botryococcus braunii, Botryococcus braunii Austin]
Substrates and products: octadecanal -> heptadecane + CO [Botryococcus braunii, Botryococcus braunii Austin]
Cofactors: no cofactor requirement [Botryococcus braunii]
Metals and ions: probably a metalloenzyme [Botryococcus braunii]
Activators (+): ascorbate (2 mM, stimulates nearly 3fold) [Botryococcus braunii]
Inhibitors (-): 1,10-phenanthroline (strong) [Botryococcus braunii]; 8-hydroxyquinoline (strong) [Botryococcus braunii]; EDTA (strong) [Botryococcus braunii]; metal ion chelators (strong) [Botryococcus braunii]; O2 [Botryococcus braunii]
KM: 0.065 mM for octadecanal (25°C) [Botryococcus braunii]
Localisation: membrane (membrane-associated) [Botryococcus braunii]; microsome (membrane-associated) [Botryococcus braunii]
pH optimum: 7 (very sharp) [Botryococcus braunii]
pH range: 6-8 (pH 6: about 10% of activity maximum, pH 8: about 30% of activity maximum) [Botryococcus braunii]
Temperature optimum: 25 °C [Botryococcus braunii]
Thermal stability: 100 °C (boiling destroys enzyme activity) [Botryococcus braunii]
Oxidation stability: inhibited in the presence of O2 [Botryococcus braunii]

Dennis, M.; Kolattukudy, P.E. A cobalt-porphyrin enzyme converts a fatty aldehyde to a hydrocarbon and CO (1992), Proc. Natl. Acad. Sci. USA, 89, 5306-5310.
Organisms: Botryococcus braunii, Botryococcus braunii Austin
Natural substrates and products: final step in alkane biosynthesis [Botryococcus braunii, Botryococcus braunii Austin]
Substrates and products: octadecanal -> heptadecane + CO [Botryococcus braunii, Botryococcus braunii Austin]
Metals and ions: Co2+ (enzyme contains Co2+ that might be part of a Co2+-porphyrin) [Botryococcus braunii]
Inhibitors (-): metal ion chelators [Botryococcus braunii]
Specific activity: 0.00353 µmol/min/mg (25°C) [Botryococcus braunii]
Localisation: microsome [Botryococcus braunii]
Subunits: x * 55000 + x * 66000, 2 bands, may be (alpha)n(beta)n structure, SDS-PAGE [Botryococcus braunii]
Molecular weight: 55000 Da (x * 55000 + x * 66000, 2 bands, may be (alpha)n(beta)n structure, SDS-PAGE) [Botryococcus braunii]; 66000 Da (x * 55000 + x * 66000, 2 bands, may be (alpha)n(beta)n structure, SDS-PAGE) [Botryococcus braunii]
Temperature optimum: 25 °C (assay at) [Botryococcus braunii]
Purification: 208fold, solubilized with octyl beta-glucoside [Botryococcus braunii]

Schneider-Belhaddad, F.; Kolattukudy, P. Solubilization, partial purification, and characterization of a fatty aldehyde decarbonylase from a higher plant, Pisum sativum (2000), Arch. Biochem. Biophys., 377, 341-349.
Organisms: Pisum sativum
Natural substrates and products: alkane biosynthesis
Substrates and products: octadecanal -> heptadecane + CO
Metals and ions: Cu2+ (probably a copper enzyme)
Activators (+): phopshatidylserine (requirement, phosphatidylcholine is preferred, phopshatidylserine and phopshatidylethanolamine substitute less effectively); phosphatidylcholine (requirement, preferred lipid, phopshatidylserine and phopshatidylethanolamine substitute less effectively); phosphatidylethanolamine (requirement, phosphatidylcholine is preferred, phopshatidylserine and phopshatidylethanolamine substitute less effectively); Phospholipid (requirement, dose-dependent stimulation, phosphatidylcholine is preferred, phopshatidylserine and phopshatidylethanolamine substitute less effectively)
Inhibitors (-): 1,10-phenanthroline (1 mM, complete inhibition, CuCl2 restores, CoCl2 and ZnCl2 partially restore activity; strong); dithioerythritol (5 mM, complete inhibition); EDTA (10 mM, 58% inhibition); metal ion chelators (Cu2+ fully restores activity; strong); NADH (presence causes 50% inhibition); NADPH (presence causes 50% inhibition); O2 (complete inhibition)
Specific activity: 0.000235 µmol/min/mg (at room temperature)
Localisation: membrane (membrane-associated); microsome (membrane-associated)
Source tissue: leaf (young rapidly growing)
Subunits: x * 67000, SDS-PAGE
Molecular weight: 67000 Da (x * 67000, SDS-PAGE)
Temperature optimum: assay at room temperature
Oxidation stability: inhibited in the presence of O2
Purification: partial, 1306fold, solubilized with beta-octyl glucoside

Kobayashi, M.; Shimizu, S. Cobalt proteins (1999), Eur. J. Biochem., 261, 1-9.
Organisms: Botryococcus braunii
Natural substrates and products: responsible for a key step in the biosynthesis of hydrocarbon compounds
Substrates and products: octadecanal -> heptadecane + CO
Metals and ions: Co2+ (noncorrin-cobalt-containing enzyme, 1 Co-porphyrin per alphabeta pair of subunits)
Subunits: x * 55000 + x * 66000, 2 bands, may be (alpha)n(beta)n structure, SDS-PAGE
Molecular weight: 55000 Da (x * 55000 + x * 66000, 2 bands, may be (alpha)n(beta)n structure, SDS-PAGE); 66000 Da (x * 55000 + x * 66000, 2 bands, may be (alpha)n(beta)n structure, SDS-PAGE)

Schirmer, A.; Rude, M.A.; Li, X.; Popova, E.; del Cardayre, S.B. Microbial biosynthesis of alkanes (2010), Science, 329, 559-562.
Organisms: Nostoc punctiforme
Substrates and products: octadecanal + NADPH + O2 -> heptadecane + formate + H2O + NADP+ (only observed in the presence of ferredoxin, ferredoxin reductase and NADPH)
Function: physiological function (alkane biosynthesis pathway)
Cloning: expressed in Escherichia coli

Warui, D.M.; Li, N.; N?rgaard, H.; Krebs, C.; Bollinger, J.M.; Booker, S.J. Detection of formate, rather than carbon monoxide, as the stoichiometric coproduct in conversion of fatty aldehydes to alkanes by a cyanobacterial aldehyde decarbonylase (2011), J. Am. Chem. Soc., 133, 3316-3319.
Organisms: Nostoc punctiforme
Reaction and mechanism: octadecanal + O2 + 2 NADPH + 2 H+ = heptadecane + formate + H2O + 2 NADP+ (possible reaction mechanism, overview. Formate is the coproduct of alkane production by the Np AD, (ii) the aldehyde hydrogen of the substrate is retained in the formate, and (iii) the hydrogen added to C2 derives (at least in part) from solvent)
Natural substrates and products: the aldehyde hydrogen is retained in the HCO2- and the hydrogen in the nascent methyl group of the alkane originates, at least in part, from solvent. The reaction appears to be formally hydrolytic, but the improbability of a hydrolytic mechanism having the primary carbanion as the leaving group, the structural similarity of the aldehyde decarbonylases to other O2-activating non-heme di-iron proteins, and the dependence of in vitro aldehyde decarbonylase activity on the presence of a reducing system implicate some type of redox mechanism. Two possible resolutions to this conundrum, overview; octadecanal + O2 + 2 NADPH + 2 H+ -> heptadecane + formate + H2O + 2 NADP+
Substrates and products: octadecanal + NADPH + O2 -> heptadecane + formate + H2O + NADP+ (activity depends on the presence of a reducing system (NADPH, ferredoxin and ferredoxin reductase)); octadecanal + O2 + 2 NADPH + 2 H+ -> heptadecane + formate + H2O + 2 NADP+ (the in vitro activity of the enzyme depends on the presence of a reducing system, i.e. NADPH, ferredoxin, and ferredoxin reductase)
Cofactors: carboxylate bridged dimetal cofactor (diiron?)
Metals and ions: Fe2+ (a ferritin-like protein with a dinuclear metal cofactor)
Function: physiological function (saturated fatty acids are converted to alkanes (and unsaturated fatty acids to alkenes) in cyanobacteria entailing scission of the C1-C2 bond of a fatty aldehyde intermediate by the enzyme aldehyde decarbonylase. The in vitro activity of the enzyme depends on the presence of a reducing system, i.e. NADPH, ferredoxin, and ferredoxin reductase)
Temperature optimum: 22 °C (assay at)
Cloning: His-tagged version expressed in Escherichia coli; recombinant overexpression in Escherichia coli

Li, N.; Nørgaard, H.; Warui, D.M.; Booker, S.J.; Krebs, C.; Bollinger, J.M. Conversion of fatty aldehydes to alka(e)nes and formate by a cyanobacterial aldehyde decarbonylase: cryptic redox by an unusual dimetal oxygenase (2011), J. Am. Chem. Soc., 133, 6158-6161.
Organisms: Nostoc punctiforme
Substrates and products: fatty aldehyde + O2 + NADPH -> alkane + formate + H2O + NADP+ (reaction requires dioxygen and results in incorporation of 18O from 18O2 into formate, activity depends on the presence of a reducing system (NADPH, ferredoxin and ferredoxin reductase))
Cloning: affinity-tagged version expressed in Escherichia coli

Aukema, K.G.; Makris, T.M.; Stoian, S.A.; Richman, J.E.; Muenck, E.; Lipscomb, J.D.; Wackett, L.P. Cyanobacterial aldehyde deformylase oxygenation of aldehydes yields n-1 aldehydes and alcohols in addition to alkanes (2013), ACS Catal., 3, 2228-2238.
Organisms: Prochlorococcus marinus, Prochlorococcus marinus MIT 9313
Substrates and products: decanal + O2 + 2 NADH + 2 H+ -> nonane + formate + H2O + 2 NAD+ (with reducing system NADH/phenazine) [Prochlorococcus marinus, Prochlorococcus marinus MIT 9313]; substrate specificity, overview. Marked decrease in relative yields of aldehyde and alcohol products are observed as the alkyl chain length is decreased from C9 to C8. The relative yields of the one-carbon-shorter alcohol and aldehyde products are optimal with nonanal and decanal and decrease with shorter and longer alkyl chains [Prochlorococcus marinus, Prochlorococcus marinus MIT 9313]; nonanal + O2 + 2 NADH + 2 H+ -> octane + formate + H2O + 2 NAD+ (with reducing system NADH/phenazine) [Prochlorococcus marinus, Prochlorococcus marinus MIT 9313]; octadecanal + O2 + 2 NADH + 2 H+ -> heptadecane + formate + H2O + 2 NAD+ (with reducing system NADH/phenazine) [Prochlorococcus marinus, Prochlorococcus marinus MIT 9313]
Cofactors: NADH [Prochlorococcus marinus]
pH optimum: 7.4 (assay at) [Prochlorococcus marinus]
Temperature optimum: 22 °C (assay at room temperature) [Prochlorococcus marinus]
Cloning: expression of N-terminally His-tagged enzyme in Escherichia coli strain BL21(DE3) [Prochlorococcus marinus]
Purification: recombinant N-terminally His-tagged enzyme from Escherichia coli strain BL21(DE3) by anion exchange chromatography and dialysis [Prochlorococcus marinus]

Das, D.; Ellington, B.; Paul, B.; Marsh, E.N. Mechanistic insights from reaction of alpha-oxiranyl-aldehydes with cyanobacterial aldehyde deformylating oxygenase (2014), ACS Chem. Biol., 9, 570-577.
Organisms: Nostoc punctiforme
Reaction and mechanism: octadecanal + O2 + 2 NADPH + 2 H+ = heptadecane + formate + H2O + 2 NADP+ (proposed mechanism of cADO involving homolytic cleavage of the C1-C2 bond of aldehyde by di-iron peroxo species, and proposed mechanism for deformylation involving heterolytic cleavage of the C1-C2 bond)
Natural substrates and products: long-chain aldehyde + O2 + 2 NADPH + 2 H+ -> alkane + formate + H2O + 2 NADP+
Substrates and products: dodecanal + O2 + 2 NADH + 2 H+ -> undecane + formate + H2O + 2 NAD+ (with reducing system NADH/phenazine methosulfate); the enzyme is more active with either long-chain (C18-C14) or short-chain (C9-C5) aldehydes whereas medium chain aldehydes, including dodecanal, are turned over considerably more slowly; octadecanal + O2 + 2 NADH + 2 H+ -> heptadecane + formate + H2O + 2 NAD+ (with reducing system NADH/phenazine methosulfate); trans-3-nonyloxirane-2-carbaldehyde + 2 NADH + 2 H+ -> 2-nonyloxirane + formate + H2O + 2 NAD+ (with reducing system NADH/phenazine methosulfate); trans-3-pentadecanyloxirane-2-carbaldehyde + 2 NADH + O2 + 2 H+ -> 2-pentadecanyloxirane + formate + 2 NAD+ + H2O (with reducing system NADH/phenazine methosulfate)
Cofactors: NADH; NADPH (physiological cofactor)
Metals and ions: Fe2+ (dependent on)
Inhibitors (-): trans-3-nonyloxirane-2-carbaldehyde and trans-3-pentadecanyloxirane-2-carbaldehyde are no inhibitors of the enzyme
kcat: 0.00027 s-1 for trans-3-nonyloxirane-2-carbaldehyde (pH 7.2, 37°C); 0.00048 s-1 for trans-3-pentadecanyloxirane-2-carbaldehyde (pH 7.2, 37°C); 0.0018 s-1 for octadecanal (pH 7.2, 37°C)
Function: metabolism (in cyanobacteria, aldehyde deformylating oxygenase catalyzes the decarbonylation of fatty aldehydes to the corresponding alkanes or alkenes, last step in the biosynthesis of long-chain aliphatic hydrocarbons, which are derived from fatty acids)
pH optimum: 7.2 (assay at)
Temperature optimum: 37 °C (assay at)
Cloning: recombinant expression in Escherichia coli
Purification: recombinant enzyme from Escherichia coli

Eser, B.E.; Das, D.; Han, J.; Jones, P.R.; Marsh, E.N. Oxygen-independent alkane formation by non-heme iron-dependent cyanobacterial aldehyde decarbonylase: investigation of kinetics and requirement for an external electron donor (2011), Biochemistry, 50, 10743-10750.
Organisms: Nostoc punctiforme, Prochlorococcus marinus, Prochlorococcus marinus MIT9313, Synechococcus sp., Synechocystis sp.
Reaction and mechanism: octadecanal + O2 + 2 NADPH + 2 H+ = heptadecane + formate + H2O + 2 NADP+ (mechanistic proposal for the oxygen-independent formation of alkanes by the enzyme. In this mechanism the external reducing system functions catalytically to generate a reactive ketyl radical anion and facilitate carbon-carbon bond cleavage) [Synechococcus sp., Synechocystis sp., Prochlorococcus marinus, Nostoc punctiforme]
Substrates and products: heptanal + O2 + 2 NADH + 2 H+ -> hexane + formate + H2O + 2 NAD+ (with reducing system NADH/phenazine methosulfate or reducing system with NADPH, ferredoxin, and ferredoxin reductase; product: GC-MS poduct analysis) [Synechococcus sp., Synechocystis sp., Prochlorococcus marinus, Nostoc punctiforme, Prochlorococcus marinus MIT9313]; the enzyme catalyzes the unusual hydrolysis of aldehydes to produce alkanes and formate. The reaction requires an external reducing system but does not require oxygen. The enzyme catalyzes aldehyde decarbonylation at a much faster rate under anaerobic conditions, and the oxygen in formate derives from water. Eventhough an oxygen-dependent mechanism may operate in cAD, the oxygen-independent decarbonylation of aldehydes is a general feature of these enzymes [Synechococcus sp., Synechocystis sp., Prochlorococcus marinus, Nostoc punctiforme, Prochlorococcus marinus MIT9313]; octadecanal + O2 + 2 NADH + 2 H+ -> heptadecane + formate + H2O + 2 NAD+ (with reducing system NADH/phenazine methosulfate or reducing system with NADPH, ferredoxin, and ferredoxin reductase; product: GC-MS poduct analysis) [Synechococcus sp., Synechocystis sp., Prochlorococcus marinus, Nostoc punctiforme, Prochlorococcus marinus MIT9313]
Cofactors: NADH [Synechococcus sp., Synechocystis sp., Prochlorococcus marinus, Nostoc punctiforme]
Inhibitors (-): ethyl acetate [Nostoc punctiforme, Prochlorococcus marinus, Synechococcus sp., Synechocystis sp.]
Function: the very low activity of the enzyme appears to result from inhibition by the ferredoxin reducing system used in the assay and the low solubility of the substrate [Synechococcus sp., Synechocystis sp., Prochlorococcus marinus, Nostoc punctiforme]
pH optimum: 7.2 (assay at) [Synechococcus sp., Synechocystis sp., Prochlorococcus marinus, Nostoc punctiforme]
Temperature optimum: 37 °C (assay at) [Synechococcus sp., Synechocystis sp., Prochlorococcus marinus, Nostoc punctiforme]
Cloning: expression of N-terminally His-tagged enzyme in Escherichia coli [Synechococcus sp., Synechocystis sp., Prochlorococcus marinus, Nostoc punctiforme]

Li, N.; Chang, W.C.; Warui, D.M.; Booker, S.J.; Krebs, C.; Bollinger, J.M. Evidence for only oxygenative cleavage of aldehydes to alk(a/e)nes and formate by cyanobacterial aldehyde decarbonylases (2012), Biochemistry, 51, 7908-7916.
Organisms: Prochlorococcus marinus
Substrates and products: heptanal + O2 + 2 NAD(P)H + 2 H+ -> hexane + formate + H2O + 2 NAD(P)+ (with reducing system NADH/phenazine methosulfate or reducing system with NADPH, ferredoxin, and ferredoxin reductase); the enzyme catalyzes the conversion of Cn fatty aldehydes to formate and the corresponding Cn-1 alk(a/e)nes. This apparently hydrolytic reaction is actually a cryptically redox oxygenation process, in which one O-atom is incorporated from O2 into formate and a protein-based reducing system (NADPH, ferredoxin, and ferredoxin reductase) provides all four electrons needed for the complete reduction of O2, absolute O2 requirement for formate production; octadecanal + O2 + 2 NADH + 2 H+ -> heptadecane + formate + H2O + 2 NAD+ (with reducing system NADH/phenazine methosulfate or reducing system with NADPH, ferredoxin, and ferredoxin reductase)
Function: the definitive reaffirmation of the oxygenative nature of the reaction implies that the enzyme, initially designated as aldehyde decarbonylase when the C1-derived coproduct is thought to be carbon monoxide rather than formate, should be redesignated as aldehyde-deformylating oxygenase, ADO
pH optimum: 7.5 (assay at)
Temperature optimum: 22 °C (assay at)
Cloning: overexpression of N-terminally His6-tagged enzyme in Escherichia coli strain BL21(DE3)

Zhang, J.; Lu, X.; Li, J.J. Conversion of fatty aldehydes into alk (a/e)nes by in vitro reconstituted cyanobacterial aldehyde-deformylating oxygenase with the cognate electron transfer system (2013), Biotechnol. Biofuels, 6, 86.
Organisms: Synechococcus elongatus, Synechococcus elongatus PCC 7942
Natural substrates and products: long-chain aldehyde + O2 + 2 NADPH + 2 H+ -> alkane + formate + H2O + 2 NADP+ [Synechococcus elongatus, Synechococcus elongatus PCC 7942]
Substrates and products: hexadecanal + O2 + 2 NAD(P)H + 2 H+ -> pentadecane + formate + H2O + 2 NAD(P)+ (endogenous reducing system ferredoxin-mediated the cytochrome c reduction with ferredoxin-NADP+ reductase) [Synechococcus elongatus, Synechococcus elongatus PCC 7942]; the endogenous electron transfer system works more effectively than the heterologous and chemical ones, e.g. phenazine methosulfate or 1-methyoxy-5-methylphenazinium methylsulfate and NADH, overview [Synechococcus elongatus, Synechococcus elongatus PCC 7942]; n-heptanal + O2 + 2 NAD(P)H + 2 H+ -> n-hexane + formate + H2O + 2 NAD(P)+ (endogenous reducing system ferredoxin-mediated the cytochrome c reduction with ferredoxin-NADP+ reductase) [Synechococcus elongatus, Synechococcus elongatus PCC 7942]; octadecanal + O2 + 2 NAD(P)H + 2 H+ -> heptadecane + formate + H2O + 2 NAD(P)+ (endogenous reducing system ferredoxin-mediated the cytochrome c reduction with ferredoxin-NADP+ reductase) [Synechococcus elongatus, Synechococcus elongatus PCC 7942]
Cofactors: ferredoxin-mediated the cytochrome c reduction with ferredoxin-NADP+ reductase: ADO is selective against ferredoxin and the interaction between ferredoxin and ferredoxin-NADP+ reductase is very important for efficient electron transfer and ADO activity [Synechococcus elongatus]; NADH [Synechococcus elongatus]; NADPH (physiological cofactor) [Synechococcus elongatus]
KM: 0.244 mM for n-Heptanal (pH 7.2, 22°C, recombinant enzyme with Fd/FNR system) [Synechococcus elongatus]
kcat: 0.0073 s-1 for n-Heptanal (pH 7.2, 22°C, recombinant enzyme with Fd/FNR system) [Synechococcus elongatus]
Subunits: x * 26400, recombinant N-terminally His-tagged enzyme, SDS-PAGE [Synechococcus elongatus]
Molecular weight: 26400 Da (x * 26400, recombinant N-terminally His-tagged enzyme, SDS-PAGE) [Synechococcus elongatus]
pH optimum: 7.2 (assay at) [Synechococcus elongatus]
Temperature optimum: 22 °C (assay at room temperature) [Synechococcus elongatus]
Cloning: cloning of gene Synpcc7942_159 from strain PCC7942, overexpression of N-terminally His-tagged protein in Escherichia coli strain BL21(DE3) [Synechococcus elongatus]
Purification: recombinant N-terminally His-tagged enzyme from Escherichia coli strain BL21(DE3) by nickel affinity chromatography, removal of the tag by thrombin, and gel filtration [Synechococcus elongatus]

Khara, B.; Menon, N.; Levy, C.; Mansell, D.; Das, D.; Marsh, E.N.; Leys, D.; Scrutton, N.S. Production of propane and other short-chain alkanes by structure-based engineering of ligand specificity in aldehyde-deformylating oxygenase (2013), ChemBioChem, 14, 1204-1208.
Organisms: Prochlorococcus marinus, Prochlorococcus marinus MIT9313
Reaction and mechanism: octadecanal + O2 + 2 NADPH + 2 H+ = heptadecane + formate + H2O + 2 NADP+ (mechanism of the unusual iron-catalysed decarbonylation reaction) [Prochlorococcus marinus]
Natural substrates and products: natural specificity of cADO to favour reactivity against short-chain over long-chain aldehydes [Prochlorococcus marinus, Prochlorococcus marinus MIT9313]
Substrates and products: butanal + O2 + 2 NADH + 2 H+ -> propane + formate + H2O + 2 NAD+ (with reducing system NADH/phenazine methosulfate; product: GC-MS poduct analysis) [Prochlorococcus marinus, Prochlorococcus marinus MIT9313]; octadecanal + O2 + 2 NADH + 2 H+ -> heptadecane + formate + H2O + 2 NAD+ (with reducing system NADH/phenazine methosulfate; product: GC-MS poduct analysis) [Prochlorococcus marinus, Prochlorococcus marinus MIT9313]; pentanal + O2 + 2 NADH + 2 H+ -> butane + formate + H2O + 2 NAD+ (with reducing system NADH/phenazine methosulfate; product: GC-MS poduct analysis) [Prochlorococcus marinus, Prochlorococcus marinus MIT9313]
Cofactors: NADH [Prochlorococcus marinus]
Metals and ions: Fe2+ (di-iron centre, coordinated by two histidine residues and four carboxylates from glutamate side chains) [Prochlorococcus marinus]
Function: the enzyme shows a mainly alpha helical architecture, with a ferritin-like four-helix bundle. The latter contains the di-iron centre, coordinated by two histidine residues and four carboxylates from glutamate side chains. Substrates access the active site through a tunnel-like hydrophobic pocket. Active site structure analysis from crystal structure, PDB ID 20C5 [Prochlorococcus marinus]
Variants: A134F (site-directed mutagenesis, the mutant has the same global architecture as wild-type enzyme, the mutant shows highly reduced activity with the majority of long-chain aldehyde substrates tested. the A134F variant displays an approximate fourfold increase in the rate of butanal consumption and approximately sixfold increase in pentanal consumption compared to wild-type enzyme, the mutant generates enhanced levels of propane production in whole-cell biotransformations compared to wild-type cADO) [Prochlorococcus marinus]; alteration of the enzyme's substrate specificity by engineering of active site residues involved in substrate binding, residues V41 and A134, adjacent to the C9 position of the ligand, might influence fatty acid binding, overview [Prochlorococcus marinus]; V41Y (site-directed mutagenesis, the mutant has the same global architecture as wild-type enzyme, the mutant shows highly reduced activity with the majority of long-chain aldehyde substrates tested) [Prochlorococcus marinus]; V41Y/A134F (site-directed mutagenesis, the double mutant shows reduced activity with long-chain aldehyde substrates and increased activity with short-chain aldehyde substrates like the single mutants) [Prochlorococcus marinus]
pH optimum: 7.2 (assay at) [Prochlorococcus marinus]
Temperature optimum: 37 °C (assay at) [Prochlorococcus marinus]
Cloning: recombinant expression of mutants V41Y and A134F [Prochlorococcus marinus]
Purification: recombinant enzyme mutants V41Y and A134F to homogeneity [Prochlorococcus marinus]

Pandelia, M.E.; Li, N.; Noergaard, H.; Warui, D.M.; Rajakovich, L.J.; Chang, W.C.; Booker, S.J.; Krebs, C.; Bollinger, J.M. Substrate-triggered addition of dioxygen to the diferrous cofactor of aldehyde-deformylating oxygenase to form a diferric-peroxide intermediate (2013), J. Am. Chem. Soc., 135, 15801-15812.
Organisms: Nostoc punctiforme
Reaction and mechanism: octadecanal + O2 + 2 NADPH + 2 H+ = heptadecane + formate + H2O + 2 NADP+ (the catalytic mechanism involves attack on the carbonyl of the bound substrate by the reduced O2 moiety to form a Fe2 III/III peroxyhemiacetal complex, which undergoes reductive O-O-bond cleavage, leading to C1-C2 radical fragmentation and formation of the alk(a/e)ne and formate products, detailed overview)
Natural substrates and products: cyanobacterial aldehyde-deformylating oxygenases catalyze conversion of saturated or monounsaturated Cn fatty aldehydes to formate and the corresponding Cn-1 alkanes or alkenes, respectively
Substrates and products: octanal + O2 + 2 NADH + 2 H+ -> heptane + formate + H2O + 2 NAD+ (with reducing system NADH/phenazine methosulfate, reaction under anaerobic conditions to protect the cofactor, but the enzyme shows no differences between aerobic and anaerobic condition, meaning that the substrate does not bind tightly to the Fe2 III/III form of the enzyme or that the aldehyde binds in a manner that does not detectably alter its Moessbauer properties; product: GC-MS poduct analysis)
Metals and ions: Fe2+ (di-iron enzyme, Moessbauer spectrum of the cofactor during the reaction steps, coordinations of the different cofactor states, e.g. the peroxo-Fe2 III/III intermediate, Fe2 III/III peroxyhemiacetal complex, or a micro-oxo-Fe2 III/III cluster, detailed overview)
Activators (+): the Nostoc punctiforme enzyme is triggered by short-chain (C6-C10) n-aldehyde substrates4 for addition of O2 to its Fe2 II/II cofactor
KM: complex kinetics of formation of the reaction intermediate, overview
Function: evolution (cyanobacterial aldehyde-deformylating oxygenases belong to the ferritin-like diiron-carboxylate superfamily of dioxygen-activating proteins)
pH optimum: 7.5 (assay at)
Cloning: gene Npun_R1711, expression of His-tagged enzyme in Escherichia coli strain BL21(DE3)
Purification: recombinant His-tagged enzyme from Escherichia coli strain BL21(DE3) in an anaerobic chamber, further by metal affinity chromatography

Paul, B.; Das, D.; Ellington, B.; Marsh, E.N. Probing the mechanism of cyanobacterial aldehyde decarbonylase using a cyclopropyl aldehyde (2013), J. Am. Chem. Soc., 135, 5234-5237.
Organisms: Nostoc punctiforme
Substrates and products: 2-(2-tetradecylcyclopropyl)acetaldehyde + 2 NADH + O2 + 2 H+ -> 1-methyl-2-tetradecylcyclopropane + formate + H2O + 2 NAD+ (formation of 1-octadecene at low level appears to be described by first-order kinetics, 1-octadecene might be involved in enzyme inhibition; product: GC-MS poduct analysis); octadecanal + O2 + 2 NADH + 2 H+ -> heptadecane + formate + H2O + 2 NAD+ (with reducing system NADH/phenazine methosulfate; product: GC-MS poduct analysis); pentadecanal + O2 + 2 NADH + 2 H+ -> tetradecane + formate + H2O + 2 NAD+ (with reducing system NADH/phenazine methosulfate; product: GC-MS poduct analysis)
Cofactors: NADH
Inhibitors (-): 2-(2-tetradecylcyclopropyl)acetaldehyde (a cyclopropyl analogue of octadecanal in which the cyclopropyl group is positioned beta to the carbonyl group. The compound is partitioned between turnover and irreversible inhibition of the enzyme, mechanism of inactivation, overview. Formation of 1-octadecene at low level appears to be described by first-order kinetics might be involved in enzyme inhibition)
pH optimum: 7.2 (assay at)
Temperature optimum: 37 °C (assay at)

Enzyme: EC 4.1.99.5: aldehyde oxygenase (deformylating).
Class: Lyases > Carbon-carbon lyases > Other carbon-carbon lyases
Synonyms: ADO, aldehyde decarbonylase, aldehyde deformylase, aldehyde deformylating oxygenase, aldehyde-deformylating oxygenase, CAD, cADO, cyanobacterial aldehyde decarbonylase, decarbonylase, More
MetaCyc pathways: alkane biosynthesis I; cuticular wax biosynthesis; heptadecane biosynthesis
Cheesbrough 1984, Protein: var. dark green perfection
Cheesbrough 1988, Protein: eared grebe
Dennis 1991, Protein: belonging to the A race [Botryococcus braunii, Botryococcus braunii Austin]
Dennis 1992, Protein: belonging to the A race [Botryococcus braunii, Botryococcus braunii Austin]
Schneider-Belhaddad 2000, Protein: L. V Early Frosty
Schirmer 2010, Names used: aldehyde decarbonylase
Warui 2011, Names used: aldehyde decarbonylase; the cyanobacterial aldehyde decarbonylases belong to the family of alpha-helical ferritin-like proteins that harbor carboxylate-bridged dimetal (most often diiron) cofactors
Li 2011, Names used: aldehyde decarbonylase
Aukema 2013, Protein: PMT_1231 (Q7V6D4) (gene PMT_1231) [Prochlorococcus marinus, Prochlorococcus marinus MIT 9313]
Aukema 2013, Names used: ADO [Prochlorococcus marinus]; aldehyde deformylase [Prochlorococcus marinus]; aldehyde-deformylating oxygenase [Prochlorococcus marinus]
Das 2014, Names used: aldehyde deformylating oxygenase; cADO; cyanobacterial aldehyde decarbonylase
Eser 2011, Names used: CAD [Synechococcus sp., Synechocystis sp., Prochlorococcus marinus, Nostoc punctiforme]; cyanobacterial aldehyde decarbonylase [Synechococcus sp., Synechocystis sp., Prochlorococcus marinus, Nostoc punctiforme]
Li 2012, Names used: cyanobacterial aldehyde decarbonylase
Zhang 2013, Protein: Synpcc7942_1593 (Q54764) [Synechococcus elongatus, Synechococcus elongatus PCC 7942]
Zhang 2013, Names used: ADO [Synechococcus elongatus]; aldehyde decarbonylase (UniProt) [Synechococcus elongatus]; aldehyde-deformylating oxygenase [Synechococcus elongatus]
Khara 2013, Names used: ADO [Prochlorococcus marinus]; aldehyde-deformylating oxygenase [Prochlorococcus marinus]; cADO [Prochlorococcus marinus]
Pandelia 2013, Protein: Npun_R1711 (B2J1M1) (gene Npun_R1711)
Pandelia 2013, Names used: ADO; aldehyde-deformylating oxygenase
Paul 2013, Names used: CAD; cyanobacterial aldehyde decarbonylase